Curated chemical-gene interactions, Comparative Toxicogenomics Database
Organism: Cricetinae

The compound affects the localization of protein:
- CD36, SLC2A4 (PMID 20721637)

Compound: picolinic acid (MeSH C030614)
